# CCZ1
Type: protein
Organism: Homo sapiens
Identifier: P86791
Protein name: Vacuolar fusion protein CCZ1 homolog

Targets:
- CCZ1 is a component of MON1-CCZ1 guanyl-nucleotide exchange factor complex, MON1A variant (complex). PMID 33144569
- CCZ1 is a component of MON1-CCZ1 guanyl-nucleotide exchange factor complex, MON1B variant (complex). PMID 33144569